Chenodeoxycholic Acid
Mus musculus, Comparative Toxicogenomics Database, MeSH D002635

Chenodeoxycholic Acid results in increased expression of mRNA:
- Ccl2, Ccl20, Ccl3, Ccl5, Ccl7, Csf2, Csf3, Cxcl1, Cxcl10, Cxcl11, Cxcl16, Cxcl2, Icam1, Plaur, Ptgs2, Serpine1, Vcam1 (PMID 21224055)
- Abcb4, Abcc2, Abcc3, Abcg5, Abcg8, Fabp6, Fgf15, Nfe2l2, Nqo1, Slc51a, Slco1b2 (PMID 25582706)
- Hhex, Nr1d2, Tef (PMID 19072826)
- Abcb11 (PMID 22961653)
- Egr1 (PMID 19931294)
- Foxm1 (PMID 22135065)
- Nr0b2 (PMID 16946559)
- Nr1i3 (PMID 16929008)

Chenodeoxycholic Acid results in decreased expression of mRNA:
- Abcb11, Cyp27a1, Cyp8b1 (PMID 25582706)
- Cyp7a1, Igfbp1 (PMID 19072826)
- Cyp17a1 (PMID 22961653)
- Sult2a1 (PMID 16946559)

Chenodeoxycholic Acid results in increased expression of protein:
- Cxcl2, Icam1 (PMID 21224055)
- Map1lc3b, Sqstm1 (PMID 24189133)
- Egr1 (PMID 19931294)
- Hhex (PMID 19072826)
- Lrp2 (PMID 15375181)

Chenodeoxycholic Acid results in increased phosphorylation of protein:
- Mapk1, Mapk3 (PMID 19931294)

Chenodeoxycholic Acid results in increased activity of protein:
- Nr1h4 (PMID 22961653)

Chenodeoxycholic Acid results in decreased expression of protein:
- Rab7 (PMID 24189133)

Interactions in context:
- Chenodeoxycholic Acid inhibits the reaction [1-Naphthylisothiocyanate results in decreased expression of ABCB11 mRNA] (PMID 32976922)
- Chenodeoxycholic Acid inhibits the reaction [1-Naphthylisothiocyanate results in decreased expression of ABCB11 protein] (PMID 32976922)
- Chenodeoxycholic Acid promotes the reaction [Carbon Tetrachloride results in increased expression of ABCB11 mRNA] (PMID 25747392)
- epiallopregnanolone sulfate inhibits the reaction [Chenodeoxycholic Acid results in increased expression of ABCB11 mRNA] (PMID 22961653)
- NR1H4 protein promotes the reaction [Chenodeoxycholic Acid results in increased expression of ABCB11 mRNA] (PMID 22961653)
- Chenodeoxycholic Acid promotes the reaction [Carbon Tetrachloride results in increased expression of ABCC2 mRNA] (PMID 25747392)
- Chenodeoxycholic Acid inhibits the reaction [[Methionine deficiency co-treated with Choline deficiency] results in increased expression of ACACA protein] (PMID 27773935)
- Chenodeoxycholic Acid inhibits the reaction [[Methionine deficiency co-treated with Choline deficiency] results in decreased expression of ACADS mRNA] (PMID 27773935)
- Chenodeoxycholic Acid inhibits the reaction [[Methionine deficiency co-treated with Choline deficiency] results in increased expression of ACTA2 mRNA] (PMID 27773935)
- [AHR gene mutant form affects the susceptibility to Tetrachlorodibenzodioxin] which results in decreased secretion of Chenodeoxycholic Acid (PMID 29452137)
- AHR gene mutant form results in increased secretion of Chenodeoxycholic Acid (PMID 32679164)
- Chenodeoxycholic Acid inhibits the reaction [[Methionine deficiency co-treated with Choline deficiency] results in increased expression of ANGPTL3 mRNA] (PMID 27773935)
- Chenodeoxycholic Acid inhibits the reaction [[Methionine deficiency co-treated with Choline deficiency] results in decreased expression of APOC2 mRNA] (PMID 27773935)
- Chenodeoxycholic Acid inhibits the reaction [[Methionine deficiency co-treated with Choline deficiency] results in increased expression of APOC3 mRNA] (PMID 27773935)
- Chenodeoxycholic Acid promotes the reaction [Carbon Tetrachloride results in decreased expression of BCL2L1 mRNA] (PMID 25747392)
- Chenodeoxycholic Acid affects the reaction [alisol A 24-acetate inhibits the reaction [[Choline deficiency co-treated with Methionine deficiency] results in increased expression of CCL2 mRNA]] (PMID 29883724)
- Chenodeoxycholic Acid inhibits the reaction [[Methionine deficiency co-treated with Choline deficiency] results in increased expression of CCL2 mRNA] (PMID 27773935)
- EGR1 promotes the reaction [Chenodeoxycholic Acid results in increased expression of CCL2 mRNA] (PMID 21224055)
- EGR1 promotes the reaction [Chenodeoxycholic Acid results in increased expression of CCL7 mRNA] (PMID 21224055)
- Chenodeoxycholic Acid promotes the reaction [Carbon Tetrachloride results in increased expression of CCNB1 mRNA] (PMID 25747392)
- Chenodeoxycholic Acid promotes the reaction [Carbon Tetrachloride results in increased expression of CCND1 mRNA] (PMID 25747392)
- Chenodeoxycholic Acid inhibits the reaction [tris(chloroethyl)phosphate results in increased expression of CD36 mRNA] (PMID 35780845)
- Chenodeoxycholic Acid inhibits the reaction [[Methionine deficiency co-treated with Choline deficiency] results in increased expression of COL1A1 mRNA] (PMID 27773935)
- Chenodeoxycholic Acid inhibits the reaction [[Methionine deficiency co-treated with Choline deficiency] results in increased expression of COL1A2 mRNA] (PMID 27773935)
- Chenodeoxycholic Acid inhibits the reaction [[Methionine deficiency co-treated with Choline deficiency] results in decreased expression of CPT1A mRNA] (PMID 27773935)
- EGR1 promotes the reaction [Chenodeoxycholic Acid results in increased expression of CSF2 mRNA] (PMID 21224055)
- EGR1 protein promotes the reaction [Chenodeoxycholic Acid results in increased expression of CXCL2 mRNA] (PMID 21224055)
- EGR1 protein promotes the reaction [Chenodeoxycholic Acid results in increased expression of CXCL2 protein] (PMID 21224055)
- NR1H4 protein promotes the reaction [Chenodeoxycholic Acid results in decreased expression of CYP17A1 mRNA] (PMID 22961653)
- Chenodeoxycholic Acid inhibits the reaction [tris(chloroethyl)phosphate results in decreased expression of CYP27A1 mRNA] (PMID 35780845)
- Chenodeoxycholic Acid inhibits the reaction [tris(chloroethyl)phosphate results in decreased expression of CYP27A1 protein] (PMID 35780845)
- Chenodeoxycholic Acid inhibits the reaction [tris(chloroethyl)phosphate results in decreased expression of CYP7A1 mRNA] (PMID 35780845)
- Chenodeoxycholic Acid promotes the reaction [Carbon Tetrachloride results in decreased expression of CYP7A1 mRNA] (PMID 25747392)
- NR1H4 mutant form inhibits the reaction [Chenodeoxycholic Acid results in decreased expression of CYP7A1 mRNA] (PMID 19072826)
- Chenodeoxycholic Acid inhibits the reaction [tris(chloroethyl)phosphate results in decreased expression of CYP8B1 mRNA] (PMID 35780845)
- Chenodeoxycholic Acid promotes the reaction [1-Naphthylisothiocyanate results in decreased expression of CYP8B1 mRNA] (PMID 32976922)
- Chenodeoxycholic Acid promotes the reaction [1-Naphthylisothiocyanate results in decreased expression of CYP8B1 protein] (PMID 32976922)
- Chenodeoxycholic Acid promotes the reaction [Carbon Tetrachloride results in decreased expression of CYP8B1 mRNA] (PMID 25747392)
- EGR1 promotes the reaction [Chenodeoxycholic Acid results in increased expression of SERPINE1 mRNA] (PMID 21224055)
- EGR1 protein promotes the reaction [Chenodeoxycholic Acid results in increased expression of ICAM1 mRNA] (PMID 21224055)
- EGR1 protein promotes the reaction [Chenodeoxycholic Acid results in increased expression of ICAM1 protein] (PMID 21224055)
- SL 327 inhibits the reaction [Chenodeoxycholic Acid results in increased expression of EGR1 mRNA] (PMID 19931294)
- SL 327 inhibits the reaction [Chenodeoxycholic Acid results in increased expression of EGR1 protein] (PMID 19931294)
- U 0126 inhibits the reaction [Chenodeoxycholic Acid results in increased expression of EGR1 mRNA] (PMID 19931294)
- U 0126 inhibits the reaction [Chenodeoxycholic Acid results in increased expression of EGR1 protein] (PMID 19931294)
- Chenodeoxycholic Acid inhibits the reaction [[Methionine deficiency co-treated with Choline deficiency] results in increased expression of FASN protein] (PMID 27773935)
- Chenodeoxycholic Acid inhibits the reaction [tris(chloroethyl)phosphate results in increased expression of FASN protein] (PMID 35780845)
- Chenodeoxycholic Acid promotes the reaction [Carbon Tetrachloride results in increased expression of FOXM1 mRNA] (PMID 25747392)
- NR1H4 affects the reaction [Chenodeoxycholic Acid results in increased expression of FOXM1 mRNA] (PMID 22135065)
- Chenodeoxycholic Acid inhibits the reaction [Carbon Tetrachloride results in increased secretion of GOT1 protein] (PMID 25747392)
- Chenodeoxycholic Acid inhibits the reaction [1-Naphthylisothiocyanate results in increased expression of GPT protein] (PMID 32976922)
- Chenodeoxycholic Acid inhibits the reaction [Carbon Tetrachloride results in increased secretion of GPT protein] (PMID 25747392)
- Chenodeoxycholic Acid inhibits the reaction [[Methionine deficiency co-treated with Choline deficiency] results in increased expression of GPT protein] (PMID 27773935)
- Chenodeoxycholic Acid inhibits the reaction [tris(chloroethyl)phosphate results in increased activity of GPT protein] (PMID 35780845)
- NR1H4 mutant form inhibits the reaction [Chenodeoxycholic Acid results in increased expression of HHEX mRNA] (PMID 19072826)
- NR1H4 mutant form inhibits the reaction [Chenodeoxycholic Acid results in increased expression of HHEX protein] (PMID 19072826)
- HSD11B1 gene mutant form results in increased abundance of Chenodeoxycholic Acid (PMID 25061560)
- IL10 gene mutant form results in decreased abundance of Chenodeoxycholic Acid (PMID 27580383)
- Chenodeoxycholic Acid affects the reaction [alisol A 24-acetate inhibits the reaction [[Choline deficiency co-treated with Methionine deficiency] results in increased expression of IL1B mRNA]] (PMID 29883724)
- Chenodeoxycholic Acid inhibits the reaction [[Methionine deficiency co-treated with Choline deficiency] results in decreased expression of LPL mRNA] (PMID 27773935)
- Chenodeoxycholic Acid inhibits the reaction [tris(chloroethyl)phosphate results in increased expression of LPL mRNA] (PMID 35780845)
- NR1H4 protein promotes the reaction [Chenodeoxycholic Acid results in increased expression of LRP2 protein] (PMID 15375181)
- Chenodeoxycholic Acid inhibits the reaction [1-Naphthylisothiocyanate results in increased phosphorylation of MAPK1 protein] (PMID 32976922)
- SL 327 inhibits the reaction [Chenodeoxycholic Acid results in increased phosphorylation of MAPK1 protein] (PMID 19931294)
- U 0126 inhibits the reaction [Chenodeoxycholic Acid results in increased phosphorylation of MAPK1 protein] (PMID 19931294)
- Chenodeoxycholic Acid inhibits the reaction [1-Naphthylisothiocyanate results in increased phosphorylation of MAPK3 protein] (PMID 32976922)
- SL 327 inhibits the reaction [Chenodeoxycholic Acid results in increased phosphorylation of MAPK3 protein] (PMID 19931294)
- U 0126 inhibits the reaction [Chenodeoxycholic Acid results in increased phosphorylation of MAPK3 protein] (PMID 19931294)
- Chenodeoxycholic Acid inhibits the reaction [Hydrogen Peroxide results in increased phosphorylation of MAPK8 protein] (PMID 25496033)
- Chenodeoxycholic Acid inhibits the reaction [Tetradecanoylphorbol Acetate results in increased phosphorylation of MAPK8 protein] (PMID 25496033)
- Chenodeoxycholic Acid inhibits the reaction [Hydrogen Peroxide results in increased phosphorylation of MAPK9 protein] (PMID 25496033)
- Chenodeoxycholic Acid inhibits the reaction [Tetradecanoylphorbol Acetate results in increased phosphorylation of MAPK9 protein] (PMID 25496033)
- Chenodeoxycholic Acid inhibits the reaction [[Methionine deficiency co-treated with Choline deficiency] results in increased expression of MMP2 mRNA] (PMID 27773935)
- Chenodeoxycholic Acid inhibits the reaction [tris(chloroethyl)phosphate results in decreased expression of NR0B2 protein] (PMID 35780845)
- Chenodeoxycholic Acid promotes the reaction [Carbon Tetrachloride results in decreased expression of NR0B2 mRNA] (PMID 25747392)
- NR1H4 protein promotes the reaction [Chenodeoxycholic Acid results in increased expression of NR0B2 mRNA] (PMID 16946559)
- Chenodeoxycholic Acid binds to and results in increased activity of NR1H4 protein (PMID 15375181)
- Chenodeoxycholic Acid inhibits the reaction [1-Naphthylisothiocyanate results in decreased expression of NR1H4 mRNA] (PMID 32976922)
- Chenodeoxycholic Acid inhibits the reaction [1-Naphthylisothiocyanate results in decreased expression of NR1H4 protein] (PMID 32976922)
- Chenodeoxycholic Acid inhibits the reaction [tris(chloroethyl)phosphate results in decreased expression of NR1H4 mRNA] (PMID 35780845)
- Chenodeoxycholic Acid inhibits the reaction [tris(chloroethyl)phosphate results in decreased expression of NR1H4 protein] (PMID 35780845)
- epiallopregnanolone sulfate inhibits the reaction [Chenodeoxycholic Acid results in increased activity of NR1H4 protein] (PMID 22961653)
- NR1H4 protein promotes the reaction [Chenodeoxycholic Acid results in decreased expression of SULT2A1 mRNA] (PMID 16946559)
- NR1H4 results in increased susceptibility to Chenodeoxycholic Acid (PMID 19072826)
- Pregnanolone metabolite inhibits the reaction [Chenodeoxycholic Acid results in increased activity of NR1H4 protein] (PMID 22961653)
- POR gene mutant form results in increased abundance of Chenodeoxycholic Acid (PMID 25034404)
- Chenodeoxycholic Acid inhibits the reaction [[Methionine deficiency co-treated with Choline deficiency] results in decreased expression of PPARA mRNA] (PMID 27773935)
- Chenodeoxycholic Acid inhibits the reaction [tris(chloroethyl)phosphate results in decreased expression of PPARA mRNA] (PMID 35780845)
- Chenodeoxycholic Acid inhibits the reaction [tris(chloroethyl)phosphate results in decreased expression of PPARA protein] (PMID 35780845)
- Chenodeoxycholic Acid inhibits the reaction [tris(chloroethyl)phosphate results in increased expression of PPARG mRNA] (PMID 35780845)
- Chenodeoxycholic Acid inhibits the reaction [tris(chloroethyl)phosphate results in increased expression of PPARG protein] (PMID 35780845)
- Chenodeoxycholic Acid inhibits the reaction [[Methionine deficiency co-treated with Choline deficiency] results in increased expression of SCD1 protein] (PMID 27773935)
- Chenodeoxycholic Acid inhibits the reaction [1-Naphthylisothiocyanate results in decreased expression of SLC10A1 mRNA] (PMID 32976922)
- Chenodeoxycholic Acid promotes the reaction [Carbon Tetrachloride results in decreased expression of SOCS3 mRNA] (PMID 25747392)
- Chenodeoxycholic Acid inhibits the reaction [[Methionine deficiency co-treated with Choline deficiency] results in increased expression of SREBF1 protein] (PMID 27773935)
- Chenodeoxycholic Acid inhibits the reaction [tris(chloroethyl)phosphate results in increased expression of SREBF1 mRNA] (PMID 35780845)
- Chenodeoxycholic Acid inhibits the reaction [tris(chloroethyl)phosphate results in increased expression of SREBF1 protein] (PMID 35780845)
- Chenodeoxycholic Acid inhibits the reaction [1-Naphthylisothiocyanate results in increased phosphorylation of STK11 protein] (PMID 32976922)
- Chenodeoxycholic Acid inhibits the reaction [alisol A 24-acetate inhibits the reaction [[Choline deficiency co-treated with Methionine deficiency] results in increased expression of TGFB1 mRNA]] (PMID 29883724)
- Chenodeoxycholic Acid inhibits the reaction [[Methionine deficiency co-treated with Choline deficiency] results in increased expression of TGFB1 mRNA] (PMID 27773935)
- Chenodeoxycholic Acid affects the reaction [alisol A 24-acetate inhibits the reaction [[Choline deficiency co-treated with Methionine deficiency] results in increased expression of TIMP1 mRNA]] (PMID 29883724)
- Chenodeoxycholic Acid inhibits the reaction [[Methionine deficiency co-treated with Choline deficiency] results in increased expression of TIMP1 mRNA] (PMID 27773935)
- Chenodeoxycholic Acid inhibits the reaction [1-Naphthylisothiocyanate results in decreased expression of UGT1A1 mRNA] (PMID 32976922)
- Chenodeoxycholic Acid inhibits the reaction [1-Naphthylisothiocyanate results in decreased expression of UGT1A1 protein] (PMID 32976922)
- Chenodeoxycholic Acid inhibits the reaction [[Methionine deficiency co-treated with Choline deficiency] results in increased expression of VCAM1 mRNA] (PMID 27773935)

Effects on cell and tissue processes:
- Chenodeoxycholic Acid results in decreased autophagosome maturation, in Hepatocytes, Cells, Cultured (PMID 24189133)
- [Chlorpromazine results in increased bile acid and bile salt transport] which results in increased uptake of Chenodeoxycholic Acid, in Liver (PMID 35708773)
- [Dexamethasone affects bile acid biosynthetic process] which results in decreased abundance of Chenodeoxycholic Acid, in Liver (PMID 29222744)
- [[Dexamethasone co-treated with Ibuprofen] affects bile acid biosynthetic process] which results in decreased abundance of Chenodeoxycholic Acid, in Liver (PMID 29222744)
- [1-Naphthylisothiocyanate affects bile acid metabolic process] which results in decreased abundance of Chenodeoxycholic Acid, in Liver (PMID 37348807)
- [2,3,7,8-tetrachlorodibenzofuran results in increased bile acid metabolic process] which results in increased abundance of Chenodeoxycholic Acid, in Liver (PMID 25768209)
- [8-epidiosbulbin E acetate affects bile acid metabolic process] which results in decreased abundance of Chenodeoxycholic Acid, in Liver (PMID 31626840)
- [Arsenic affects bile acid metabolic process] which results in increased abundance of Chenodeoxycholic Acid, in Feces (PMID 39317010)
- [beta-hexachlorocyclohexane affects bile acid metabolic process] which results in decreased abundance of Chenodeoxycholic Acid, in Gallbladder (PMID 28392238)
- [Dichlorodiphenyl Dichloroethylene affects bile acid metabolic process] which results in decreased abundance of Chenodeoxycholic Acid, in Gallbladder (PMID 28392238)
- [enilconazole results in increased bile acid metabolic process] which results in increased abundance of Chenodeoxycholic Acid, in Serum (PMID 32814239)
- [[enilconazole results in increased modulation of biological quality in another organism] which results in increased bile acid metabolic process] which affects the abundance of Chenodeoxycholic Acid, in Serum (PMID 32814239)
- [Ketoconazole affects bile acid metabolic process] which results in decreased hydroxylation of Chenodeoxycholic Acid, in Microsomes, Liver (PMID 36804361)
- [Metformin affects bile acid metabolic process] which results in increased abundance of Chenodeoxycholic Acid, in Plasma (PMID 34058177)
- [procymidone affects bile acid metabolic process] which results in decreased abundance of Chenodeoxycholic Acid, in Serum (PMID 36764477)
- [senecionine affects bile acid metabolic process] which results in increased abundance of Chenodeoxycholic Acid, in Serum (PMID 38703205)
- [1-(2-cyano-3,12-dioxooleana-1,9-dien-28-oyl) imidazole results in increased canalicular bile acid transport] which results in decreased abundance of Chenodeoxycholic Acid, in Serum (PMID 32738332)
- [1-(2-cyano-3,12-dioxooleana-1,9-dien-28-oyl) imidazole results in increased canalicular bile acid transport] which results in increased abundance of Chenodeoxycholic Acid, in Bile (PMID 32738332)
- [1-(2-cyano-3,12-dioxooleana-1,9-dien-28-oyl) imidazole results in increased canalicular bile acid transport] which results in increased abundance of Chenodeoxycholic Acid, in Liver (PMID 32738332)
- [KEAP1 gene mutant form affects canalicular bile acid transport] which results in decreased abundance of Chenodeoxycholic Acid, in Liver (PMID 32738332)
- [KEAP1 gene mutant form affects canalicular bile acid transport] which results in decreased abundance of Chenodeoxycholic Acid, in Serum (PMID 32738332)
- [[NFE2L2 gene mutant form affects the susceptibility to 1-(2-cyano-3,12-dioxooleana-1,9-dien-28-oyl) imidazole] which affects canalicular bile acid transport] which results in increased abundance of Chenodeoxycholic Acid, in Serum (PMID 32738332)
- Chenodeoxycholic Acid affects the reaction [alisol A 24-acetate inhibits the reaction [[Choline deficiency co-treated with Methionine deficiency] results in increased cholesterol biosynthetic process]], in Liver (PMID 29883724)
- Chenodeoxycholic Acid inhibits the reaction [[tris(chloroethyl)phosphate affects cholesterol metabolic process] which results in decreased abundance of Cholesterol, HDL], in Liver (PMID 35780845)
- Chenodeoxycholic Acid inhibits the reaction [[tris(chloroethyl)phosphate affects cholesterol metabolic process] which results in increased abundance of Cholesterol, LDL], in Serum (PMID 35780845)
- Chenodeoxycholic Acid inhibits the reaction [[tris(chloroethyl)phosphate affects cholesterol metabolic process] which results in increased abundance of Cholesterol, LDL], in Liver (PMID 35780845)
- Chenodeoxycholic Acid inhibits the reaction [[tris(chloroethyl)phosphate affects fatty acid metabolic process] which results in decreased abundance of Fatty Acids, Nonesterified], in Liver (PMID 35780845)
- Chenodeoxycholic Acid results in increased histamine secretion mediated by immunoglobulin, in Mast Cells, Cell Line (PMID 1712330)
- Chenodeoxycholic Acid inhibits the reaction [tris(chloroethyl)phosphate results in increased lipid droplet formation], in Liver (PMID 35780845)
- [[Benzo(a)pyrene co-treated with 4-(N-methyl-N-nitrosamino)-1-(3-pyridyl)-1-butanone] affects metabolic process] which affects the abundance of Chenodeoxycholic Acid, in Feces (PMID 33939976)
- Chenodeoxycholic Acid inhibits the reaction [Carbon Tetrachloride results in increased positive regulation of apoptotic process], in Liver (PMID 25747392)
- Chenodeoxycholic Acid inhibits the reaction [[Carbon Tetrachloride results in increased positive regulation of bile acid secretion] which results in increased abundance of Bile Acids and Salts], in Liver, Serum (PMID 25747392)
- Chenodeoxycholic Acid promotes the reaction [Carbon Tetrachloride results in increased positive regulation of cell population proliferation], in Liver (PMID 25747392)
- [Atorvastatin affects regulation of bile acid metabolic process] which results in increased abundance of Chenodeoxycholic Acid, in Feces (PMID 25278499)
- [Atorvastatin affects regulation of bile acid metabolic process] which results in increased abundance of Chenodeoxycholic Acid, in Liver (PMID 25278499)
- [Clofibrate affects regulation of bile acid metabolic process] which results in decreased abundance of Chenodeoxycholic Acid, in Liver (PMID 29175453)
- [Dextran Sulfate affects regulation of bile acid metabolic process] which results in decreased abundance of Chenodeoxycholic Acid, in Feces (PMID 27580383)
- [Dietary Fats results in decreased regulation of bile acid metabolic process] which results in increased abundance of Chenodeoxycholic Acid, in Liver (PMID 29382564)
- [Methamphetamine results in decreased regulation of bile acid metabolic process] which results in decreased abundance of Chenodeoxycholic Acid, in Cecum (PMID 35688268)
- obeticholic acid inhibits the reaction [[Methamphetamine results in decreased regulation of bile acid metabolic process] which results in decreased abundance of Chenodeoxycholic Acid], in Cecum (PMID 35688268)
- [obeticholic acid results in decreased regulation of bile acid metabolic process] which results in increased abundance of Chenodeoxycholic Acid, in Cecum (PMID 35688268)
- Streptozocin inhibits the reaction [[Dietary Fats results in decreased regulation of bile acid metabolic process] which results in increased abundance of Chenodeoxycholic Acid], in Liver (PMID 29382564)
- [Diquat affects steroid metabolic process] which results in decreased abundance of Chenodeoxycholic Acid, in Kidney (PMID 36851058)
- Chenodeoxycholic Acid affects the reaction [alisol A 24-acetate inhibits the reaction [[Choline deficiency co-treated with Methionine deficiency] results in increased triglyceride biosynthetic process]], in Serum (PMID 29883724)
- Chenodeoxycholic Acid inhibits the reaction [[tris(chloroethyl)phosphate affects triglyceride metabolic process] which results in increased abundance of Triglycerides], in Serum (PMID 35780845)
- Chenodeoxycholic Acid inhibits the reaction [[tris(chloroethyl)phosphate affects triglyceride metabolic process] which results in increased abundance of Triglycerides], in Liver (PMID 35780845)
